Caption: The main phase I metabolic pathway of 4F-MDMB-BINACA based on findings in the ZF larvae model (a) and from human screening (b). In panel (b), red arrows indicate results from human blood samples, and blue arrows indicate results from human urine samples. Metabolites in blue represent molecules not detected in the respective model. Four metabolites (M7, M8, M13, and M14) were not detected in the microinjected ZF larvae despite the detection of M3 and M10 as their following sequential metabolites. In contrast, terminal metabolites M1, M2, and M12 and a cross-connection between M3 and M4 were not found in human samples.
Paper: Induction of Liver Size Reduction in Zebrafish Larvae by the Emerging Synthetic Cannabinoid 4F-MDMB-BINACA and Its Impact on Drug Metabolism. Yu Mi Park, et al. Molecules. 2022 Feb;27(4):1290. PMC8879502, F4a
Pathway figure: Induction of Liver Size Reduction in Zebrafish Larvae by the Emerging Synthetic Cannabinoid 4F-MDMB-BINACA and Its Impact on Drug Metabolism
